artP to artR operon
Bacillus subtilis 168, SubtiWiki

Genes in order:
1. artP (BSU_23980): high affinity arginine ABC transporter (binding protein)
2. artQ (BSU_23970): high affinity arginine ABC transporter (permease)
3. artR (BSU_23960): high affinity arginine ABC transporter (ATP-binding protein)

Unknown: rnpM
